Caption: Mechanistic pathway of KSHV infection negatively affecting lipoxin secretion. KSHV infection apart from upregulating several proinflammatory cell signaling pathways and enzymes, such as NF-κB, AKT, FAK, Src, ERK, COX-2, and 5-lipoxygenase (5-LO), also downregulate anti-inflammatory lipoxins. The KSHV miRNA cluster targets enzyme 15-LO to reduce lipoxin secretion. The ALX/FPR receptor has been shown to be vital for lipoxin signaling since blocking this receptor elevates the levels of NF-κB, ERK, and COX-2. Treating cells with lipoxins reduces the levels of KSHV infection-induced NF-κB, AKT, and ERK.
Paper: Altering the Anti-inflammatory Lipoxin Microenvironment: a New Insight into Kaposi's Sarcoma-Associated Herpesvirus Pathogenesis. Jayashree A. Chandrasekharan, et al. J Virol. 2016 Dec 15;90(24):11020-11031. PMC5126361, F9
Pathway figure: Mechanistic pathway of KSHV infection negatively affecting lipoxin secretion
